# GRIK1
Organism: Homo sapiens

Complexes listed under this subunit:
GluR6a-GluR6b-KA2 complex: GRIK1, GRIK2, GRIK4, GRIK5 [Compleat; PMID 16102538]
GLUK1-GLUK2 glutamate ionotropic kainate-type receptor complex: GRIK1, GRIK2 [ComplexPortal; PMID 14755292]
Glutamate_Kainate_1_4_complex: GRIK1, GRIK4 [CellChatDB, CellPhoneDB, ComplexPortal; PMID 14755292, 34706237]
Glutamate_Kainate_1_5_complex: GRIK1, GRIK5 [CellChatDB, CellPhoneDB, ComplexPortal; PMID 14755292, 34706237]
GLUK1-GLUK3 glutamate ionotropic kainate-type receptor complex: GRIK1, GRIK3 [ComplexPortal; PMID 14755292, 34706237]
GLUK1-GLUK3-GLUK4 glutamate ionotropic kainate-type receptor complex: GRIK1, GRIK3, GRIK4 [ComplexPortal; PMID 14755292, 34706237]
GLUK1-GLUK2-GLUK5 glutamate ionotropic kainate-type receptor complex: GRIK1, GRIK2, GRIK5 [ComplexPortal; PMID 14755292, 34706237]
GLUK1-GLUK2-GLUK4 glutamate ionotropic kainate-type receptor complex: GRIK1, GRIK2, GRIK4 [ComplexPortal; PMID 14755292, 34706237]
GLUK1-GLUK3-GLUK5 glutamate ionotropic kainate-type receptor complex: GRIK1, GRIK3, GRIK5 [ComplexPortal; PMID 14755292, 34706237]
GLUK1-GLUK2-GLUK3-GLUK4 glutamate ionotropic kainate-type receptor complex: GRIK1, GRIK2, GRIK3, GRIK4 [ComplexPortal; PMID 14755292, 34706237]
GLUK1-GLUK2-GLUK3-GLUK5 glutamate ionotropic kainate-type receptor complex: GRIK1, GRIK2, GRIK3, GRIK5 [ComplexPortal; PMID 14755292, 34706237]
GluK1 glutamate ionotropic kainate-type receptor complex: GRIK1 x2 [ComplexPortal, PDB; PMID 21893069, 14755292, 34706237; PDB:3fuz, PDB:3fv2, PDB:3fvo, PDB:4mf3, PDB:3FUZ, PDB:3FV2, PDB:3FV1, PDB:3fvk]